Butirosin and neomycin biosynthesis (pae00524)

Organism: Pseudomonas aeruginosa PAO1
Source: PAMDB

Proteins
FMN reductase (ssuE, PA3446); Glucokinase (glk, PA3193)

Metabolites
ADP; Adenosine triphosphate; D-Glucose; FMNH; Flavin Mononucleotide; Glucose 6-phosphate; Hydrogen ion; NADP; NADPH